Kinetic measurements of one enzymatic reaction
Bacillus sp.: D-amino-acid transaminase (EC 2.6.1.21), dat (P19938). Source: Effects of the E177K mutation in D-amino acid transaminase. Studies on an essential coenzyme anchoring group that contributes to stereochemical fidelity (PMID 9930994).
  - forward direction; cofactor Pyridoxal phosphate
Bacillus subtilis: alanine racemase (EC 5.1.1.1).
  - forward direction; rate law Michaelis-Menten; pH 9, 37 °C; concentration(L-Alanine) 0.001 to 0.4 M, Vmax 1.998e-06 M s^-1, Km(L-Alanine) 0.0196 M, Vmax/Km(L-Alanine) 0.000102 s^-1
  - forward direction; rate law Michaelis-Menten; pH 9, 65 °C; Vmax/Km(L-Alanine) 0.0002133 s^-1, concentration(L-Alanine) 0.001 to 0.03 M, Km(L-Alanine) 0.0184 M, Vmax 3.923e-06 M s^-1
  - forward direction; rate law Michaelis-Menten; pH 9, 65 °C; Km(L-Alanine) 0.0524 M, Vmax/Km(L-Alanine) 0.000133 s^-1, concentration(L-Alanine) 0.0375 to 0.4 M, Vmax 6.97e-06 M s^-1
Enterococcus faecalis: alanine racemase (EC 5.1.1.1). Source: Purification of an alanine racemase from Streptococcus faecalis and analysis of its inactivation by (1-aminoethyl)phosphonic acid enantiomers (PMID 3921052).
  - reverse direction; inhibited by 3-Fluoro-D-alanine; rate law Inhibition; pH 7.4, 37 °C; Ki(3-Fluoro-D-alanine) 8e-05 ± 8e-06 M, kinact 0.04833 ± 0.001667 s^-1, specific enz. activity 0.0001667 M s^-1
  - reverse direction; inhibited by 3-Fluoro-L-alanine; rate law Inhibition; pH 7.4, 37 °C; specific enz. activity 0.0001667 M s^-1, Ki(3-Fluoro-L-alanine) 0.00072 ± 0.00015 M, kinact 0.05667 ± 0.005 s^-1
  - reverse direction; inhibited by 3-Chloro-D-alanine; rate law Inhibition; pH 7.4, 37 °C; specific enz. activity 0.0001667 M s^-1, kinact 0.08333 ± 0.01667 s^-1, Ki(3-Chloro-D-alanine) 0.00067 ± 0.00024 M
  - reverse direction; inhibited by 3-Chloro-L-alanine; rate law Inhibition; pH 7.4, 37 °C; specific enz. activity 0.0001667 M s^-1, Ki(3-Chloro-L-alanine) 0.016 ± 0.006 M, kinact 0.02 ± 0.005 s^-1
  - reverse direction; inhibited by O-Acetyl-D-serine; rate law Inhibition; pH 7.4, 37 °C; kinact 0.09333 ± 0.015 s^-1, Ki(O-Acetyl-D-serine) 0.0099 ± 0.0024 M, specific enz. activity 0.0001667 M s^-1
  - reverse direction; inhibited by O-Carbamyl-D-serine; rate law Inhibition; pH 7.4, 37 °C; Ki(O-Carbamyl-D-serine) 0.0116 ± 0.0038 M, kinact 0.065 ± 0.01333 s^-1, specific enz. activity 0.0001667 M s^-1
  - forward direction; pH 9, 37 °C; concentration(unknown compound) 8e-06 mg/ml, Keq 0.8, Km(L-Alanine) 0.0078 ± 0.0005 M, concentration(L-Alanine) 0 to 0.05 M, Vmax 0.0595 mol s^-1 g^-1, kcat/Km(L-Alanine) 3e+05 M^-1 s^-1
  - reverse direction; pH 9, 37 °C; Km(D-Alanine) 0.0022 ± 0.0002 M, Keq 0.8, Vmax 0.02017 mol s^-1 g^-1, kcat/Km(D-Alanine) 3e+05 M^-1 s^-1, concentration(unknown compound) 1.6e-05 mg/ml, concentration(D-Alanine) 0 to 0.02 M
Escherichia coli: alanine racemase (EC 5.1.1.1).
  - reverse direction; recombinant; pH 8.5, 23 °C; Vmax 0.001083 katal g^-1, Km(D-Alanine) 0.0005 M
  - forward direction; recombinant; pH 8.5, 23 °C; Vmax 0.002067 katal g^-1, Km(L-Alanine) 0.00101 M
Escherichia coli: alanine racemase (EC 5.1.1.1), alr (P0A6B4). Source: A novel assay method for an amino acid racemase based on circular dichroism (PMID 15796715).
  - reverse direction; pH 9.1, 37 °C; Km(L-Alanine) 0.00029 ± 7e-05 M, Km(D-Alanine) 0.00025 ± 7e-05 M, concentration(L-Alanine) 0.00025 to 0.002 M, concentration(D-Alanine) 0.0001 to 0.002 M, kcat 27.67 ± 0.5 s^-1, kcat 28.33 ± 1.667 s^-1
Escherichia coli: alanine racemase (EC 5.1.1.1), alr (P0A6B4). Source: Residues Asp164 and Glu165 at the substrate entryway function potently in substrate orientation of alanine racemase from E. coli: Enzymatic characterization with crystal structure analysis (PMID 18434499).
  - reverse direction; recombinant; pH 8, 30 °C; Km(D-Alanine) 0.000311 ± 8e-06 M, kcat 5.783 ± 0.4833 s^-1, concentration(unknown compound) 2.5e-08 M
  - reverse direction
  - forward direction; recombinant; pH 8, 30 °C; Km(L-Alanine) 0.001008 ± 6.9e-05 M, kcat 53.98 ± 3.217 s^-1, concentration(unknown compound) 2.5e-08 M
  - forward direction
Geobacillus stearothermophilus: alanine racemase (EC 5.1.1.1), alr (P10724). Source: Multiple hydrogen kinetic isotope effects for enzymes catalyzing exchange with solvent: application to alanine racemase (PMID 12718553).
  - reverse direction
  values for wildtype, pH 8.6, 25.0 °C: kcat/Km(D-Alanine) 3.24e+05 M^-1 s^-1
  values for wildtype, pH 9.4, 25.0 °C: kcat/Km(D-Alanine) 1.75e+05 M^-1 s^-1
  values for wildtype, pH 7.9, 65.0 °C: kcat/Km(D-Alanine) 2.56e+06 M^-1 s^-1
Geobacillus stearothermophilus: alanine racemase (EC 5.1.1.1), alr (P10724). Source: Alanine racemase free energy profiles from global analyses of progress curves (PMID 15198593).
  - forward direction; pH 6.9, 25 °C; Keq 0.9 ± 0.2, kcat 0.00021 ± 1e-05 s^-1, kcat 0.00023 ± 4e-05 s^-1, Km(L-Alanine) 0.0021 ± 0.0003 M, concentration(unknown compound) 1e-08 to 1e-07 M, Keq 1.2 ± 0.3, Km(L-Alanine) 0.0019 ± 0.0007 M, concentration(L-Alanine) 0.0002 to 0.02 M
  - forward direction; pH 8.9, 25 °C; kcat 0.0019 ± 0.0002 s^-1, Keq 1.2 ± 0.3, Keq 0.9 ± 0.5, kcat 0.0013 ± 0.0005 s^-1, concentration(unknown compound) 5e-09 to 2.6e-08 M, concentration(L-Alanine) 0.0002 to 0.02 M, Km(L-Alanine) 0.0033 ± 0.001 M, Km(L-Alanine) 0.0045 ± 0.0004 M
  - reverse direction; pH 8.9, 25 °C; Km(D-Alanine) 0.0023 ± 0.0004 M, kcat 0.001 ± 0.0002 s^-1, Keq 1.2 ± 0.3, concentration(D-Alanine) 0.0002 to 0.02 M, concentration(unknown compound) 5e-09 to 2.6e-08 M, Keq 0.9 ± 0.5, Km(D-Alanine) 0.0028 ± 0.0004 M, kcat 0.001 ± 0.00018 s^-1
  - reverse direction; pH 6.9, 25 °C; concentration(D-Alanine) 0.0002 to 0.02 M, Keq 0.9 ± 0.2, kcat 0.00018 ± 1e-05 s^-1, concentration(unknown compound) 1e-08 to 1e-07 M, Km(D-Alanine) 0.0015 ± 0.0005 M, kcat 0.00016 ± 4e-05 s^-1, Km(D-Alanine) 0.0016 ± 0.0001 M, Keq 1.2 ± 0.3
Mycobacterium avium: alanine racemase (EC 5.1.1.1), alr (Q9L888). Source: Characterization of the alanine racemases from two mycobacteria (PMID 11267762).
  - forward direction; cofactor Pyridoxal phosphate; recombinant; pH 8.5, 23 °C; Keq 0.93, Km(L-Alanine) 0.0005 M, Vmax 2e-05 mol s^-1 g^-1
  - reverse direction; cofactor Pyridoxal phosphate; recombinant; pH 8.5, 23 °C; Keq 0.93, Km(D-Alanine) 0.0004 M, Vmax 2.333e-05 mol s^-1 g^-1
Mycobacterium tuberculosis: alanine racemase (EC 5.1.1.1), alr (P9WQA9). Source: Characterization of the alanine racemases from two mycobacteria (PMID 11267762).
  - forward direction; cofactor Pyridoxal phosphate; recombinant; pH 8.5, 23 °C; Km(L-Alanine) 0.0012 M, Keq 1.08, Vmax 8.5e-06 mol s^-1 g^-1
  - reverse direction; cofactor Pyridoxal phosphate; recombinant; pH 8.5, 23 °C; Km(D-Alanine) 0.0011 M, Keq 1.08, Vmax 7.667e-06 mol s^-1 g^-1
Pelagibacter ubique: alanine racemase (EC 5.1.1.1), metC (Q4FME3). Source: Primordial-like enzymes from bacteria with reduced genomes (PMID 28640457).
  - forward direction; cofactor Pyridoxal phosphate; rate law Michaelis-Menten; recombinant; 37 °C; concentration(L-Alanine) 0 to 0.1 M, kcat/Km(L-Alanine) 12 M^-1 s^-1, Km(L-Alanine) 0.012 ± 0.004 M, concentration(Pyridoxal phosphate) 1e-05 M, concentration(unknown compound) 5e-06 M, kcat 0.15 ± 0.02 s^-1
Pseudomonas aeruginosa: alanine racemase (EC 5.1.1.1).
  - reverse direction; recombinant; pH 8.5, 23 °C; Km(D-Alanine) 0.0011 M, Vmax 0.0006667 katal g^-1
  - forward direction; recombinant; pH 8.5, 23 °C; Km(L-Alanine) 0.0011 M, Vmax 0.0007333 katal g^-1
  - reverse direction; recombinant; pH 8.5, 23 °C; Keq 1.09, Vmax 0.002233 katal g^-1, Km(D-Alanine) 0.0014 M
  - forward direction; recombinant; pH 8.5, 23 °C; Keq 1.1, Vmax 0.002583 katal g^-1, Km(L-Alanine) 0.0014 M
Pseudomonas fluorescens: alanine racemase (EC 5.1.1.1).
  - forward direction; rate law Michaelis-Menten; pH 8.3, 30 °C; Vmax 0.4 mol s^-1 g^-1, Keq 1.13, Km(L-Alanine) 0.0189 M, concentration(L-Alanine) 0.25 M, concentration(Pyridoxal phosphate) 5e-07 M
  - reverse direction; rate law Michaelis-Menten; pH 8.3, 30 °C; Keq 1.13, Vmax 0.024 mol s^-1 g^-1, concentration(D-Alanine) 0.25 M, Km(D-Alanine) 0.0128 M, concentration(Pyridoxal phosphate) 5e-07 M
Pyrococcus horikoshii: alanine racemase (EC 5.1.1.1), PH0782 (O58478). Source: A Novel PLP-Dependent Alanine/Serine Racemase From the Hyperthermophilic Archaeon Pyrococcus horikoshii OT-3 (PMID 30038603).
  - forward direction; cofactor Pyridoxal phosphate; recombinant; 80 °C; concentration(unknown compound) 0.01 mg/ml, kcat/Km(L-Alanine) 7190 ± 520 M^-1 s^-1, Vmax 0.00047 ± 1.267e-05 mol s^-1 g^-1, concentration(Pyridoxal phosphate) 4e-05 M, Km(L-Alanine) 0.0033 ± 0.00022 M, concentration(L-Alanine) 0.001 to 0.02 M
  - reverse direction; cofactor Pyridoxal phosphate; recombinant; 80 °C; Km(D-Alanine) 0.0055 ± 0.00059 M, Vmax 0.000825 ± 3.483e-05 mol s^-1 g^-1, kcat/Km(D-Alanine) 7580 ± 870 M^-1 s^-1, concentration(D-Alanine) 0.001 to 0.02 M, concentration(unknown compound) 0.01 mg/ml, concentration(Pyridoxal phosphate) 4e-05 M
Pyrococcus horikoshii: amino-acid racemase (EC 5.1.1.10), PH0138 (O57878). Source: First characterization of an archaeal amino acid racemase with broad substrate specificity from the hyperthermophile Pyrococcus horikoshii OT-3 (PMID 28343923).
  - forward direction; cofactor Pyridoxal phosphate; rate law Michaelis-Menten; recombinant; 80 °C; concentration(Pyridoxal phosphate) 4e-05 M, Km(L-Alanine) 0.056 ± 0.00902 M, concentration(L-Alanine) 0.002 to 0.05 M, kcat/Km(L-Alanine) 159 ± 30.1 M^-1 s^-1, Vmax 9.8e-05 ± 9.733e-06 mol s^-1 g^-1, concentration(unknown compound) 0.01 mg/ml
  - reverse direction; cofactor Pyridoxal phosphate; rate law Michaelis-Menten; recombinant; 80 °C; concentration(Pyridoxal phosphate) 4e-05 M, concentration(unknown compound) 0.01 mg/ml, kcat/Km(D-Alanine) 750 ± 70.3 M^-1 s^-1, Km(D-Alanine) 0.0356 ± 0.00244 M, concentration(D-Alanine) 0.002 to 0.05 M, Vmax 0.0002933 ± 1.303e-05 mol s^-1 g^-1
Salmonella enteritidis: alanine racemase (EC 5.1.1.1), A0A6C7HRU5. Source: Identification of a new alanine racemase in Salmonella Enteritidis and its contribution to pathogenesis (PMID 30008809).
  - forward direction; cofactor Pyridoxal phosphate; rate law Michaelis-Menten; recombinant; 37 °C; Vmax 0.0043 ± 8.167e-05 mol s^-1 g^-1, concentration(Pyridoxal phosphate) 1e-05 M, Km(L-Alanine) 0.0589 ± 0.0027 M
  - reverse direction; cofactor Pyridoxal phosphate; rate law Michaelis-Menten; recombinant; 37 °C; concentration(Pyridoxal phosphate) 1e-05 M, Km(D-Alanine) 0.0528 ± 0.003 M, Vmax 0.00245 ± 0.0001233 mol s^-1 g^-1
Salmonella enteritidis: alanine racemase (EC 5.1.1.1), A0A6C7HV45. Source: Identification of a new alanine racemase in Salmonella Enteritidis and its contribution to pathogenesis (PMID 30008809).
  - forward direction; cofactor Pyridoxal phosphate; rate law Michaelis-Menten; recombinant; 37 °C; Km(L-Alanine) 0.0621 ± 0.004 M, Vmax 0.004608 ± 9.333e-05 mol s^-1 g^-1, concentration(Pyridoxal phosphate) 1e-05 M
  - reverse direction; cofactor Pyridoxal phosphate; rate law Michaelis-Menten; recombinant; 37 °C; Vmax 0.002617 ± 8.833e-05 mol s^-1 g^-1, concentration(Pyridoxal phosphate) 1e-05 M, Km(D-Alanine) 0.0666 ± 0.0043 M
Salmonella enteritidis: alanine racemase (EC 5.1.1.1), A0A6C7HVY8. Source: Identification of a new alanine racemase in Salmonella Enteritidis and its contribution to pathogenesis (PMID 30008809).
  - forward direction; cofactor Pyridoxal phosphate; rate law Michaelis-Menten; recombinant; 37 °C; Km(L-Alanine) 0.08915 ± 0.0102 M, Vmax 0.006667 ± 0.0004267 mol s^-1 g^-1, concentration(Pyridoxal phosphate) 1e-05 M
  - reverse direction; cofactor Pyridoxal phosphate; rate law Michaelis-Menten; recombinant; 37 °C; Km(D-Alanine) 0.035 ± 0.006 M, concentration(Pyridoxal phosphate) 1e-05 M, Vmax 0.002208 ± 0.0001883 mol s^-1 g^-1
Salmonella typhimurium: alanine racemase (EC 5.1.1.1), dadX (P06191). Source: Catabolic alanine racemase from Salmonella typhimurium: DNA sequence, enzyme purification, and characterization (PMID 6391537).
  - forward direction; cofactor Pyridoxal phosphate; recombinant; 37 °C; Km(L-Alanine) 0.0082 M, kcat/Km(L-Alanine) 1.1e+05 M^-1 s^-1, Vmax 1500 s^-1
  - reverse direction; cofactor Pyridoxal phosphate; recombinant; 37 °C; Km(D-Alanine) 0.0021 M, Vmax 380 s^-1
Streptomyces lavendulae: alanine racemase (EC 5.1.1.1). Source: A novel assay method for an amino acid racemase based on circular dichroism (PMID 15796715).
  - reverse direction; pH 9.1, 37 °C; Km(D-Alanine) 0.0004 ± 0.0002 M, concentration(L-Alanine) 0.00025 to 0.002 M, Km(L-Alanine) 0.0004 ± 0.0001 M, concentration(D-Alanine) 0.0001 to 0.002 M, kcat 55 ± 3.333 s^-1, kcat 63.33 ± 6.667 s^-1
Thermotoga maritima: alanine racemase (EC 5.1.1.1), aar (Q9X0Z7). Source: Primordial-like enzymes from bacteria with reduced genomes (PMID 28640457).
  - forward direction; cofactor Pyridoxal phosphate; rate law Michaelis-Menten; recombinant; 37 °C; kcat/Km(L-Alanine) 5.2 M^-1 s^-1, concentration(unknown compound) 5e-06 M, kcat 0.022 ± 0.001 s^-1, concentration(L-Alanine) 0 to 0.04 M, Km(L-Alanine) 0.0042 ± 0.0008 M, concentration(Pyridoxal phosphate) 1e-05 M
  - forward direction; cofactor Pyridoxal phosphate; rate law Michaelis-Menten; recombinant; 37 °C; kcat 0.0065 ± 0.001 s^-1, concentration(Pyridoxal phosphate) 1e-05 M, kcat/Km(L-Alanine) 0.79 M^-1 s^-1, concentration(unknown compound) 5e-06 M, concentration(L-Alanine) 0 to 0.04 M, Km(L-Alanine) 0.0082 ± 0.0035 M
  - forward direction; cofactor Pyridoxal phosphate; rate law Michaelis-Menten; recombinant; 70 °C; kcat/Km(L-Alanine) 6.3 M^-1 s^-1, kcat 0.0024 ± 0.0002 s^-1, concentration(L-Alanine) 0 to 0.04 M, concentration(Pyridoxal phosphate) 1e-05 M, concentration(unknown compound) 5e-06 M, Km(L-Alanine) 0.00038 ± 0.00021 M
Thermotoga maritima: alanine racemase (EC 5.1.1.1), TM_1597 (Q9X1T3). Source: Elucidation of the d-lysine biosynthetic pathway in the hyperthermophile Thermotoga maritima (PMID 30548096).
  - forward direction; cofactor Pyridoxal phosphate; rate law Michaelis-Menten; recombinant; 90 °C; concentration(unknown compound) 0.00067 mg/ml, kcat 965 ± 83 s^-1, Keq 1, kcat/Km(L-Alanine) 2.576e+06 ± 32 M^-1 s^-1, concentration(Pyridoxal phosphate) 5e-05 M, Km(L-Alanine) 0.375 ± 0.032 M, concentration(L-Alanine) 0.05 to 0.4 M, Vmax 0.0235 ± 0.002 mol s^-1 g^-1
  - reverse direction; cofactor Pyridoxal phosphate; rate law Michaelis-Menten; recombinant; 90 °C; kcat 725 ± 90 s^-1, concentration(unknown compound) 0.00067 mg/ml, concentration(D-Alanine) 0.05 to 0.4 M, Km(D-Alanine) 0.282 ± 0.036 M, kcat/Km(D-Alanine) 2.575e+06 ± 5 M^-1 s^-1, Vmax 0.0177 ± 0.0022 mol s^-1 g^-1, concentration(Pyridoxal phosphate) 5e-05 M
Treponema denticola: alanine racemase (EC 5.1.1.1).
  - forward direction; rate law Michaelis-Menten; recombinant; pH 7.4, 25 °C; Km(L-Alanine) 0.01 ± 0.001 M, kcat/Km(L-Alanine) 100 ± 10 M^-1 s^-1, Kd(L-Alanine) 0.0068 ± 0.0008 M, kcat 1.05 ± 0.03 s^-1, concentration(unknown compound) 6e-06 M
  - reverse direction; rate law Michaelis-Menten; recombinant; pH 7.4, 25 °C; Km(D-Alanine) 0.01 ± 0.001 M, kcat/Km(D-Alanine) 140 ± 20 M^-1 s^-1, concentration(unknown compound) 6e-06 M, kcat 1.4 ± 0.1 s^-1
Wolbachia pipientis: alanine racemase (EC 5.1.1.1), aar (Q73GL9). Source: Primordial-like enzymes from bacteria with reduced genomes (PMID 28640457).
  - forward direction; cofactor Pyridoxal phosphate; rate law Michaelis-Menten; recombinant; 37 °C; Km(L-Alanine) 0.0038 ± 0.0005 M, kcat 2.3 ± 0.1 s^-1, concentration(L-Alanine) 0 to 0.1 M, concentration(Pyridoxal phosphate) 1e-05 M, kcat/Km(L-Alanine) 580 M^-1 s^-1, concentration(unknown compound) 5e-06 M

Reaction: L-Alanine <-> D-Alanine (SABIO-RK)
Pathways: Alanine, aspartate and glutamate metabolism; D-Alanine metabolism; D-Amino acid metabolism; Metabolic pathways
KEGG Reaction: R00401
MetaNetX Reaction: MNXR95693
Rhea Reaction: 20252
MetaCyc Reaction: ALARACECAT-RXN